Pathway: alpha-ribazole biosynthesis
Organism: Rhizobium leguminosarum bv. trifolii (strain WSM2304)

Class: Nucleoside biosynthesis

Sub-pathway: alpha-ribazole from 5,6-dimethylbenzimidazole
Step 1 of 2: Nicotinate-nucleotide--dimethylbenzimidazole phosphoribosyltransferase, gene cobT (Rleg2_2081), UniProt B5ZSC4, EC 2.4.2.21
  5,6-dimethylbenzimidazole + nicotinate beta-D-ribonucleotide = alpha-ribazole 5'-phosphate + nicotinate + H(+) [RHEA:11196]
  Evidence for the pathway: by sequence model
